# aldehyde oxidase
EC 1.2.3.1
Class: Oxidoreductases > Acting on the aldehyde or oxo group of donors > With oxygen as acceptor
Systematic name: aldehyde:oxygen oxidoreductase
Also called: quinoline oxidase; retinal oxidase

Reaction
  an aldehyde + H2O + O2 = a carboxylate + H2O2

Reactions in KEGG
  1-Methylnicotinamide + Oxygen + H2O <=> N1-Methyl-4-pyridone-5-carboxamide + Hydrogen peroxide + H+ (R04085)
  1-Methylnicotinamide + Oxygen + H2O <=> N1-Methyl-2-pyridone-5-carboxamide + Hydrogen peroxide + H+ (R08408)
  Aldehyde + Oxygen + H2O <=> Carboxylate + Hydrogen peroxide (R00635)
  Pyridoxal + Oxygen + H2O <=> 4-Pyridoxate + Hydrogen peroxide (R01709)
  Retinal + Oxygen + H2O <=> Retinoate + Hydrogen peroxide (R02125)
  2,5-Dihydroxybenzoate + Hydrogen peroxide <=> Gentisate aldehyde + Oxygen + H2O (R02657)
  Methylmalonate + Hydrogen peroxide <=> (S)-Methylmalonate semialdehyde + Oxygen + H2O (R03871)
  5-Hydroxyindoleacetaldehyde + Oxygen + H2O <=> 5-Hydroxyindoleacetate + Hydrogen peroxide (R04904)
  Citalopram aldehyde + H2O + Oxygen <=> Citalopram propionic acid + Hydrogen peroxide (R08349)
  9-cis-Retinal + Oxygen + H2O <=> 9-cis-Retinoic acid + Hydrogen peroxide (R08384)

Substrates
  aldehyde; H2O; O2

Products
  carboxylate; H2O2

Pathways
  Valine, leucine and isoleucine degradation (map00280)
  Tyrosine metabolism (map00350)
  Tryptophan metabolism (map00380)
  Vitamin B6 metabolism (map00750)
  Nicotinate and nicotinamide metabolism (map00760)
  Retinol metabolism (map00830)
  Drug metabolism - cytochrome P450 (map00982)
  Metabolic pathways (map01100)
  Microbial metabolism in diverse environments (map01120)

Comment
  Contains molybdenum, [2Fe-2S] centres and FAD. The enzyme from liver exhibits a broad substrate specificity, and is involved in the metabolism of xenobiotics, including the oxidation of N-heterocycles and aldehydes and the reduction of N-oxides, nitrosamines, hydroxamic acids, azo dyes, nitropolycyclic aromatic hydrocarbons, and sulfoxides [4,6].The enzyme is also responsible for the oxidation of retinal, an activity that was initially attributed to a distinct enzyme, retinal oxidase (formerly EC 1.2.3.11) [5,7].

Orthologs
  aldehyde oxidase (AOX, K00157): human AOX1

History
  EC 1.2.3.1 created 1961, modified 2002, modified 2004, modified 2012

References
  Gordon AH et al. Liver aldehyde oxidase. Biochem J 34:764-74 (1940) PMID:16747217
  KNOX WE. The quinine-oxidizing enzyme and liver aldehyde oxidase. J Biol Chem 163:699-711 (1946) PMID:20985642
  MAHLER HR et al. Studies on metalloflavoproteins. III. Aldehyde oxidase: a molybdoflavoprotein. J Biol Chem 210:465-80 (1954) PMID:13201608
  Krenitsky TA et al. A comparison of the specificities of xanthine oxidase and aldehyde oxidase. Arch Biochem Biophys 150:585-99 (1972) PMID:5044040
  Tomita S et al. Retinal oxidase is identical to aldehyde oxidase. FEBS Lett 336:272-4 (1993) PMID:8262244
  Yoshihara S and Tatsumi K. Purification and characterization of hepatic aldehyde oxidase in male and female  mice. Arch Biochem Biophys 338:29-34 (1997) PMID:9015384
  Huang DY et al. Molecular cloning of retinal oxidase/aldehyde oxidase cDNAs from rabbit and mouse livers and functional expression of recombinant mouse retinal oxidase cDNA in Escherichia coli. Arch Biochem Biophys 364:264-72 (1999) PMID:10190983
  Uchida H et al. Purification and characterization of an aldehyde oxidase from Pseudomonas sp. KY 4690. FEMS Microbiol Lett 229:31-6 (2003) PMID:14659539
